Complex: Neuronal nicotinic acetylcholine receptor complex, alpha7-beta2
Organism: Rattus norvegicus
Complex Portal accession: CPX-237
Also called: neuronal nicotinic cholinergic receptor complex, alpha7-beta2; ionotropic acetylcholine receptor complex; neuronal nicotinic acetylcholine-gated receptor complex; neuronal nicotinic acetylcholine-gated cation channel complex; neuronal nicotinic acetylcholine-gated receptor-channel complex; neuronal nicotinic acetylcholine-gated ion channel complex; neuronal acetylcholine receptor; alpha7-beta2
Assembly: Heteropentamer

A ligand-gated ion channel receptor complex that is sensitive to endogenous achetylcholine and exogenous agonists such as nicotine and alpha-bungarotoxin. Ligand binding causes a conformational change of the receptor resulting in the formation of a pore that is permeable to Na+ and/or Ca2+ (inward) and K+ (outward) thereby depolarising the neuron. Mediates fast, short-lived synaptic transmission of neurotransmitters but has lower activity than the alpha7 homopentamer. Found in the forebrain, hippocampus and cerebellum. Up-regulated by pro-inflammatory cytokines, such as TNF-alpha. Activity highly sensitive to beta-amyloid(1-42) peptides.

Properties: Pentamer with probable stoichiometry of 2:3. The alpha subunit always supplies the ‘plus’-side of the ligand binding interface and determines ligand affinity whilst any subunit can supply the ‘minus’-binding side which determines ligand selectivity. Has five ligand binding sides, one in each protomer interface. Each subunit has four transmembrane domains and the transmembrane domains 2 line the channel influencing channel conductance and ion selectivity. Signal sequences guide cotranslational assembly in the ER membrane. Palmitoylation of cysteine residues during assembly influence cell-specific expression on the plasma membrane. N-linked, NH2-terminal glycosylation is required for insertion into the plasma membrane. Phosphorylation of the cytoplasmic loop regulates assembly, expression and function. MW ~290 kD for pentamer.

Gene Ontology: acetylcholine binding (GO:0042166); nicotinic acetylcholine-gated receptor-channel complex (GO:0005892); membrane depolarization (GO:0051899); acetylcholine-gated cation channel activity (GO:0022848)

Components:
- Chrnb2 processed chain (Neuronal acetylcholine receptor subunit beta-2, UniProt P12390-PRO_0000000381)
- Chrna7 processed chain (Neuronal acetylcholine receptor subunit alpha-7, UniProt Q05941-PRO_0000000369)

Ligands: acetylcholine (CHEBI:15355); nicotine (CHEBI:18723)
Evidence: physical interaction evidence used in manual assertion (ECO:0000353); intact:EBI-11166371
References: PMID 10353988, PMID 19481063, PMID 19176801, PMID 19126755, PMID 25460185